Hyaluronic Acid
organism not stated, Comparative Toxicogenomics Database, MeSH D006820

Interactions in context:
- [4-(5-benzo(1,3)dioxol-5-yl-4-pyridin-2-yl-1H-imidazol-2-yl)benzamide results in decreased activity of [SMAD2 protein co-treated with SMAD3 protein]] inhibits the reaction [EGF protein results in increased chemical synthesis of Hyaluronic Acid] (PMID 21520325)
- [6,7-dimethyl-2-(2E)-3-(1-methyl-2-phenyl-1H-pyrrolo(2,3-b)pyridin-3-yl-prop-2-enoyl)-1,2,3,4-tetrahydroisoquinoline hydrochloride results in decreased activity of SMAD3 protein] inhibits the reaction [EGF protein results in increased chemical synthesis of Hyaluronic Acid] (PMID 21520325)
- EGF protein results in increased chemical synthesis of Hyaluronic Acid (PMID 21520325)
- [RTKI cpd results in decreased activity of EGFR protein] inhibits the reaction [EGF protein results in increased chemical synthesis of Hyaluronic Acid] (PMID 21520325)
- TNFAIP6 protein binds to and results in increased stability of Hyaluronic Acid (PMID 15836955)
- VCAN protein binds to and results in increased stability of Hyaluronic Acid (PMID 15836955)
- XDH protein results in increased degradation of Hyaluronic Acid (PMID 3840323)

Effects on cell and tissue processes:
- [hydrazine results in increased hyaluronan metabolic process] which results in decreased acetylation of Hyaluronic Acid (PMID 25053413)
- [Sodium Hydroxide results in increased hyaluronan metabolic process] which results in decreased acetylation of Hyaluronic Acid (PMID 25053413)
